Possible Homo sapiens genes, matched automatically to the figure's text: FOXA2, ETS2, PDX1

Caption: Graphical abstract of how EGFR signaling pathway and downstream effector inhibit the miR-124a expression and the role of ETS2 in insulin production in pancreatic beta cells.
Paper: EGF suppresses the expression of miR-124a in pancreatic β cell lines via ETS2 activation through the MEK and PI3K signaling pathways. Lin Yang, et al. Int J Biol Sci. 2019;15(12):2561-2575. PMC6854373, F8
Pathway figure: Graphical abstract of how EGFR signaling pathway and downstream effector inhibit the miR-124a expression and the role of ETS2 in insulin production in pancreatic beta cells
